probable ATP-binding component of ABC transporter (PA0184); also called atsC

Organism: Pseudomonas aeruginosa PAO1
Location: Cytoplasmic Membrane
Specific function: ATPase activity, ATP binding